ACKR3
Organism: Homo sapiens
Protein name: Atypical chemokine receptor 3

Receptors in cell-cell communication lists:
1. CXCR4 (C-X-C chemokine receptor type 4): listed by Cellinker (via LIANA)